Pathway figure: Pathways involved in the synthesis of the main glycerolipids present in Arabidopsis mitochondrial membranes
Paper: Glycerolipid synthesis and lipid trafficking in plant mitochondria. Morgane Michaud, et al. FEBS J. 2017 Feb;284(3):376-390. PMC6224293, F1
Possible Homo sapiens genes, matched automatically to the figure's text: NHS, PSD, PC, PGP

Caption: Pathways involved in the synthesis of the main glycerolipids present in Arabidopsis mitochondrial membranes. (A) Pathways involved in phospholipid synthesis. Full arrows indicate the main reactions occurring in Arabidopsis, whereas dashed arrows represent minor pathways. (B) Pathway involved in galactoglycerolipids synthesis in Arabidopsis. PE, phosphatidylethanolamine; PC, phosphatidylcholine; PS, phosphatidylserine; PI, phosphatidylinositol; PG, phosphatidylglycerol; CL, cardiolipin; DAG, diacylglycerol; PGP, phosphatidylglycerolphosphate; Ser, Serine; Etn, ethanolamine; P-Etn, phospho-Etn; P-MMEtn, phospho-monomethyl-Etn; P-DMEtn, phospho-dimethyl-Etn; Cho, Choline; P-Cho, phospho-choline; CDP, cytidyldiphosphate; CMP, cytidylmonophosphate; PdtMMEtn, phosphatidyl-monomethyl-Etn; PdtDMEtn, phosphatidyl-dimethyl-Etn; G3P, glycerol-3-phosphate; SDC, Ser decarboxylase; EK, Etn kinase; PECT, phospho-Etn-cytidyltransferase; AAPT, aminoalcoholphosphotransferase; BE-PSS, base exchange PS synthase; CD-PSS, CDP-DAG PS synthase; PSD, PS decarboxylase; PEAMT, P-Etn methyltransferase; PMEAMT, PMMEtn methyltransferase; PLMT, phospholipid methyltransferase; CK, Cho kinase; CCT, P-Cho cytidyltransferase; PIS, PI synthase; PGPS, PGP synthase; PGPP, PGP phosphatase; CLS, CL synthase; MGDG, monogalactosyldiacylglycerol; DGDG, digalactosyldiacylglycerol; UDP, uridyldiphosphate; UDP-Gal, UDP-galactose; MGD, MGDG synthase; DGD, DGDG synthase.
